MNXR161585: Phospholipid: diacylglycerol acyltransferase (14:0/20:4(5Z,8Z,11Z,14Z)/16:1(9Z))

Reaction: 1,2-Diacyl-sn-glycerol(14:0/20:4(5Z,8Z,11Z,14Z)) (MNXM1091507) + Phosphatidylcholine(20:5(5Z,8Z,11Z,14Z,17Z)/16:1(9Z)) (MNXM1093795) = 1-20:5(5Z,8Z,11Z,14Z,17Z)-2-lysophosphatidylcholine (MNXM1091654) + Triacylglycerol (14:0/20:4(5Z,8Z,11Z,14Z)/16:1(9Z)) (MNXM1094161)
Not balanced or not checked.

The same reaction in each source database:
- BiGG PLDAGAT_MYRS_ARA_HDE_PC_6_c (Phospholipid: diacylglycerol acyltransferase (14:0/20:4(5Z,8Z,11Z,14Z)/16:1(9Z))): 1-20:5(5Z,8Z,11Z,14Z,17Z)-2-lysophosphatidylcholine + Triacylglycerol (14:0/20:4(5Z,8Z,11Z,14Z)/16:1(9Z)) = Phosphatidylcholine(20:5(5Z,8Z,11Z,14Z,17Z)/16:1(9Z)) + 1,2-Diacyl-sn-glycerol(14:0/20:4(5Z,8Z,11Z,14Z))
